Organism: Arabidopsis thaliana
Source: PlantGSEA

Genes (179):
AT5G15870, AT4G02410, TET8, AT1G63720, ACA1, AT2G27830, AT1G61890, LHT7, AT3G46110, JAZ5, AT4G17900, WRKY46, PBP1, AT1G22190, LOX4, CYP79B2, ERF2, AT5G59450, AT1G59910, AT2G42360, SYP121, CPK32, AT4G24380, MPK11, WRKY30,
AT1G14200, OPCL1, LECRKA4.1, NUDT7, UCP5, AT3G44190, AT2G24600, AT5G25930, CKX4, BCS1, CPK28, ATL2, HSPRO2, AT5G66070, EP3, AT3G15760, HSF A4A, AT1G19380, ATAF1, CYP81F2, AT1G23710, MKS1, AT5G47070, AT5G12010, VPS2.1,
GRX480, AT5G12940, LYK5, SYP122, GSTU7, AT5G52760, BZIP60, SCL13, AT5G48540, AT4G24160, ERF104, AT5G62570, AT1G64610, RBOHD, AT3G53810, CAF1b, AT1G66080, SARD1, AGP1, CRK11, CRK10, AT5G10695, AT1G76600, AT1G50740, CZF1,
AT5G46710, NUDT21, TIP, AT1G63840, LOX3, PTI1-4, S6K2, AT1G55450, GGT1, MPK3, AT4G01870, AT5G25170, AT1G58420, AT2G26190, AT5G46780, AT2G36220, AT1G03730, CNI1, AT2G30020, AT1G32920, DIC2, AT5G60800, JAZ1, PUP18, AT1G72900,
DAR3, AT3G09020, AT4G36500, WRKY33, AT4G13180, EDA39, ATPMEPCRB, AT3G59080, AT5G35735, HSFB2A, AT1G72920, CAD1, EXO70B1, AT3G25600, CBP60G, ATL6, DOF1, RDUF1, HSP70, RDUF2, NHL3, AT3G46930, PUP14, TCH3, UGT73B2,
NPR3, ACS6, ERF4, AT4G02200, AT5G52750, AT1G24140, ADT4, SZF1, AT1G19020, AT1G78410, BON1, AT2G39650, AR781, SERAT2;1, FC1, SIB1, AT2G44500, NAC032, WRKY18, ACR7, ACA.l, GILP, BAP1, BIK1, AT-HSFB2B,
CAF1a, AT3G52800, XLG2, AT1G17860, AT4G26400, AT5G18470, XBAT34, AT4G27280, AT3G01830, AT4G34150, AT3G04640, MC8, FH4, WRKY40, AT3G57450, NAC062, AT5G39670, IP5PII, WRKY53, APK2A, STZ, OPR2, AT1G72940, NAC102, AT3G56880,
SRC2, AT5G41740, TCH4, MKK9

Up-regulated at least 2-fold 30 minutes after the release of singlet oxygen and co-regulated in flu, flu-overexpressing tAPX, wild-type and wild-type- (Table 1 PubmedID:17197417)

Set: LALOI_SINGLET-OXYGEN_UP
Upon a dark-to-light shift, the conditional fluorescent (flu) mutant of Arabidopsis releases singlet oxygen (1O2) within the plastid compartment. Distinct sets of nuclear genes are activated that are different from those induced by superoxide (O2 ??) and/or hydrogen peroxide (H2O2), suggesting that different types of reactive oxygen species activate distinct signaling pathways. It is not known whether the pathways operate separately or interact with each other. We have addressed this problem by modulating noninvasively the level of H2O2 in plastids by means of a transgenic line that overexpresses the thylakoid-bound ascorbate peroxidase (tAPX). The overexpression of the H2O2-specific scavenger reduced strongly the activation of nuclear genes in plants treated with the herbicide paraquat that in the light leads to the enhanced generation of O2 ?? and H2O2. In the flu mutant overexpressing tAPX, the intensity of 1O2-mediated cell death and growth inhibition was increased when compared with the flu parental line. Also, the expression of most of the nuclear genes that were rapidly activated after the release of 1O2 was significantly higher in flu plants overexpressing tAPX, whereas in wild-type plants, overexpression of tAPX did not lead to visible stress responses and had only a very minor impact on nuclear gene expression. The results suggest that H2O2 antagonizes the 1O2-mediated signaling of stress responses as seen in the flu mutant. This cross-talk between H2O2- and 1O2-dependent signaling pathways might contribute to the overall stability and robustness of wild-type plants exposed to adverse environmental stress conditions.
Authors: Liming Lai and Xijin Ge
Collection: Literature
